Organism: Aspergillus oryzae (strain ATCC 42149 / RIB 40) (Yellow koji mold)

Sub-pathway: AMP from IMP
Step 1 of 2: Adenylosuccinate synthetase, gene AO090005001150, UniProt Q2UQQ2, EC 6.3.4.4
  IMP + L-aspartate + GTP = N(6)-(1,2-dicarboxyethyl)-AMP + GDP + phosphate + 2 H(+) [RHEA:15753]
  Cofactors: Mg(2+)
  Location: Cytoplasm
  Evidence for the pathway: by sequence model

Pathway: AMP biosynthesis via de novo pathway (purine metabolism) in Aspergillus oryzae (strain ATCC 42149 / RIB 40) (Yellow koji mold).
